LQFM166
Mus musculus, Comparative Toxicogenomics Database, MeSH C000628228

Interactions in context:
- LQFM166 inhibits the reaction [TRP53 protein binds to MDM2 protein] (PMID 30057354)
